Target: CHSY1
Organism: Homo sapiens
Identifier: Q86X52
Protein name: Chondroitin sulfate synthase 1

Regulation collected from pathway and interaction resources:
AR (Androgen receptor) regulates transcription of CHSY1 [HTRIdb; PMID 20610535]
EPAS1 (Endothelial PAS domain-containing protein 1) regulates transcription of CHSY1 [ARACNe-GTEx, PAZAR, ReMap, DoRothEA confidence C; PMID 20061373]
FOXP3 (Forkhead box protein P3) regulates transcription of CHSY1 [HTRIdb; PMID 20554955]
HIF1A (Hypoxia-inducible factor 1-alpha) regulates transcription of CHSY1 [ARACNe-GTEx, HTRIdb, JASPAR, PAZAR, DoRothEA confidence B; PMID 19828020]
hsa-miR-1-3p targets the mRNA of CHSY1 [miRecords; PMID 15685193]

Intercellular roles and location: ecm, extracellular, intracellular, secreted, transmembrane